Pathway: L-methionine biosynthesis via de novo pathway
Organism: Actinobacillus pleuropneumoniae serotype 7 (strain AP76)

Class: Amino-acid biosynthesis

Sub-pathway: L-methionine from L-homocysteine (MetE route)
Step 1 of 1: 5-methyltetrahydropteroyltriglutamate--homocysteine methyltransferase, gene metE (APP7_1214), UniProt B3GY43, EC 2.1.1.14
  5-methyltetrahydropteroyltri-L-glutamate + L-homocysteine = tetrahydropteroyltri-L-glutamate + L-methionine [RHEA:21196]
  Cofactors: Zn(2+)
  Function: Catalyzes the transfer of a methyl group from 5-methyltetrahydrofolate to homocysteine resulting in methionine formation.
  Evidence for the pathway: by sequence model
